MNXR206300: reaction in the MetaNetX namespace

Reaction: 2-Linoleoylglycerophosphoethanolamine (MNXM1560721) [side 1] + H(+) (MNXM1) [side 2] + ADP (MNXM40333) [side 2] + phosphate (MNXM9) [side 2] = 2-Linoleoylglycerophosphoethanolamine (MNXM1560721) [side 2] + ATP (MNXM3) [side 2] + H2O (WATER) [side 2]
Mass and charge balanced. Transport between compartments.
Compounds:
- 2-Linoleoylglycerophosphoethanolamine (MNXM1560721; vmhM:pe2linl_hs), C23H44NO7P, charge 0, SMILES CCCCCC=CCC=CCCCCCCCC(=O)OC(CO)COP(=O)(O)OCCN
- H(+) (MNXM1; mnx:PROTON), H, charge 1, SMILES [H+]
- ADP (MNXM40333; chebi:456216), C10H12N5O10P2, charge -3, SMILES NC1=NC=NC2=C1N=CN2[C@@H]1O[C@H](COP(=O)([O-])OP(=O)([O-])[O-])[C@@H](O)[C@H]1O
- phosphate (MNXM9; chebi:43474), HO4P, charge -2, SMILES [H]OP(=O)([O-])[O-]
- ATP (MNXM3; chebi:30616), C10H12N5O13P3, charge -4, SMILES NC1=NC=NC2=C1N=CN2[C@@H]1O[C@H](COP(=O)([O-])OP(=O)([O-])OP(=O)([O-])[O-])[C@@H](O)[C@H]1O
- H2O (WATER; mnx:WATER), H2O, charge 0, SMILES [H]O[H]

The same reaction in each source database:
- VMH PE2LINL_HSABCt: Water [cytosol] + ATP [cytosol] + 2-Linoleoylglycerophosphoethanolamine [cytosol] => h [cytosol] + ADP [cytosol] + hydrogenphosphate [cytosol] + 2-Linoleoylglycerophosphoethanolamine [extracellular]
